A mathematical model


Rules and equations
- 0 = P31 - P32 - F32 * R32
- 0 = P32 - P41 - F32 * R41
- d(V31)/dt = F31
- P41 = (V41 - V41_0) / Com41
- d(V41)/dt = F32
- d(Finlet)/dt = (Pinlet - P12 - Finlet * R11) / L11
- P12 = Finlet * R21 + P21
- P21 = (V21 - V21_0) / Com21
- F21 = Finlet - F22
- 0 = P21 - P22 - F22 * R22
- 0 = P22 - P31 - F22 * R31
- d(V21)/dt = F21
- P31 = (V31 - V31_0) / Com31
- F31 = F22 - F32

Parameters
R41 = 0.002 mmHg*sec/ml; Pinlet mmHg; F22 ml/sec; Com41 = 50 ml/mmHg; V21 ml; V31_0 = 0.05 ml; R32 = 0.001 mmHg*sec/ml; R31 = 0.001 mmHg*sec/ml; Com31 = 1 ml/mmHg; V41 ml; P32 mmHg; V41_0 = 0.05 ml
R22 = 0.001 mmHg*sec/ml; R21 = 0.001 mmHg*sec/ml; L11 = 0.0054 mmHg*sec^2/ml; F32 ml/sec; Com21 = 1 ml/mmHg; V21_0 = 0.05 ml; Finlet = 1e-09 ml/sec; V31 ml; P22 mmHg; R11 = 0.002 mmHg*sec/ml

Initial assignments
- V31 = V31_0
- V41 = V41_0
- V21 = V21_0

This is Airway_bronchiole_alveolus_0 (Physiome JSim model).



MODEL NUMBER: 0072 MODEL NAME: Airway_bronchiole_alveolus SHORT DESCRIPTION: This model represents an inertial flow in a rigid airway, compliant bronchiole, compliant bronchiolus and a compliant alveolus. ************************************************************************************ S I N G L E P A T H A L V E O L U S ************************************************************************************
************************************************************************************ SCHEMATIC:
Finlet R11 L11 P12 R21 P21 R22 P22 R31 P31 R32 P32 R41 P41 --------/\/\/\/\----CCCCC----o----/\/\/\/\----o----/\/\/\/\----o----/\/\/\/\----o----/\/\/\/\----o----/\/\/\/\----o Pinlet | F22 | F32 | | | | --- Com21 --- Com31 --- Com41 --- v21 --- V31 --- V41 | | | F21 | F31 | | ----- ----- ----- --- --- --- - - -
LEGEND:
|| || or ----- = Compliance CCCCC = Inductance || -----
o = Junction < or > = flow ----- = Ground --- -
DETAILED DESCRIPTION: This model represents a rigid airway, compliant bronchiole, compliant bronchiolus and a compliant alveolus. A single resistor (R11) represents the resitance offered by the airway wall to the airflow. The compliance and the resitance of the bronchiole are represented by the resistor (R21 and R22) and the capacitor (Com21). Likewise the compliance and the resistance offered by the respiratory bronchiole or the bronchiolus are represented by the resistor (R31 and R32) and a capacitor (Com31). The alveolar sac compliance is repsented by a capcitor (Com4). The alveolar sac changes its volume as a function of inlet flow or pressure. The resistance offered by the alveolus is represented by R41.
SHORTCOMINGS/GENERAL COMMENTS: - Specific inadequacies or next level steps
KEY WORDS: Airway, Bronchiole, Bronchiolus, Alveolus, Compliant alveolus, Compliant airway, Compliant bronchiole, Compliant bronchiolus, Respiratory system, respiratory mechanics, airway
REFERENCES: K. R. Lutchen and G. M. Saidel, "Estimation of mechanical parameters in multicompartment models applied to normal and obstructed lungs during tidal breathing," IEEE Trans. Biomed. Eng., vol. BME-33, no. 9, pp. 878-887, Sept. 1986.
Biomechanics by Y.C. Fung (Text Book)
REVISION HISTORY: Original Author : S Kabilan Date: 06/24/08 Revised by : BEJ Date: 10/15/09 Revision: 1) Update format for web model database.
This software was developed with support from NIH grant HL073598. Please cite this grant in any publication for which this software is used and send one reprint to the address given above.